Organism: Homo sapiens

Steps in order:

Reaction 1: RHOD auto-activates
Reaction: GTP [cytosol] + RHOD:GDP [cytosol] -> GDP [cytosol] + RHOD:GTP [plasma membrane]
Catalysed by: RHOD:GDP [cytosol], guanyl-nucleotide exchange factor activity (active unit: RhoD)
RHOD is a RHO GTPase that possesses an elevated intrinsic guanine nucleotide exchange activity (Jaiswal, Fansa et al. 2013) and has never been shown to interact with any guanine nucleotide exchange factor (GEF) except with ARHGEF2 in a high-throughput study by Paul et al. 2017, although no activation of RHOD by ARHGEF2 was demonstrated. The following GEFs were specifically shown to not interact nor activate RHOD: DOCK11 (Ruiz-Lafuente et al. 2015), ITSN1 (Jaiswal et al. 2013), MCF2 (Jaiswal et al. 2013), MCF2L (Jaiswal et al. 2013), PREX1 (Jaiswal et al. 2013), TIAM1 (Jaiswal et al. 2013), TRIO (Jaiswal et al. 2013) and VAV2 (Jaiswal et al. 2013). As GTP is more abundant in cells than GDP (Traut 1994), RHOD is thought to be present in a constitutively active state (Jaiswal, Fansa et al. et al. 2013).
RHOD localization depends on its activation state - inactive RHOD is mainly cytosolic, while GTP-bound RHOD is found at the plasma membrane and at vesicle membranes (Blom et al. 2018).
Where:
  RHOD:GDP = complex of GDP, RhoD
  RHOD:GTP = complex of GTP, RhoD
PMID: 23096567, 23255595, 27852748, 25862245, 29776664, 7877593
Next: step 8, step 6, step 4, step 9, step 2

Reaction 2: RHOD translocates to the mitochondrial outer membrane
Reaction: RHOD:GTP [plasma membrane] -> RHOD:GTP [mitochondrial outer membrane]
Active GTP-bound RHOD can be detected at the mitochondrial outer membrane (Wu and Frost 2006). The translocation mechanism is not known.
PMID: 17064668
Next: step 3

Reaction 3: RHOD binds effectors at the mitochondrial outer membrane
Reaction: RHOD mitochondrial outer membrane effectors [cytosol] + RHOD:GTP [mitochondrial outer membrane] -> RHOD:GTP:RHOD mitochondrial outer membrane effectors [mitochondrial outer membrane]
Active GTP-bound RHOD binds PAK5 and recruits it to the mitochondrial outer membrane (Wu and Frost 2006).
GTP-bound RHOD also binds HINT2 at the mitochondrial outer membrane, which triggers mitochondrial Ca2+ influx (Chen et al. 2017, supported by Bagci et al. 2020).
VRK2, which can localize to the mitochondrial outer membrane was reported to bind active RHOD by Bagci et al. 2020 and is annotated as a candidate effector.
Where:
  RHOD mitochondrial outer membrane effectors = any of PAK5, HINT2, VRK2
  RHOD:GTP:RHOD mitochondrial outer membrane effectors = complex of RHOD mitochondrial outer membrane effectors, RHOD:GTP
PMID: 31871319, 28947137, 17064668

Reaction 4: RHOD translocates to the Golgi membrane
Reaction: RHOD:GTP [plasma membrane] -> RHOD:GTP [Golgi membrane]
Active GTP-bound RHOD localizes to the Golgi membrane (Gad et al. 2012, Blom et al. 2015). The mechanism of translocation is not known.
PMID: 23087206, 25746724
Next: step 5

Reaction 5: RHOD binds effectors at the Golgi membrane
Reaction: RHOD:GTP + RHOD Golgi membrane effectors -> RHOD:GTP:RHOD Golgi membrane effectors
Location: Golgi membrane
Active GTP bound RHOD binds the following effectors at the Golgi membrane:
FILIP1 (Gad et al. 2012)
WHAMM (Gad et al. 2012; Blom et al. 2015)
The following candidate effectors were reported to bind active RHOD by Bagci et al. 2020:
GOLGA8R (Bagci et al. 2020)
LMAN1 (Bagci et al. 2020)
VAPB (Bagci et al. 2020)
Where:
  RHOD Golgi membrane effectors = any of FILIP1, WHAMM, GOLGA8R, LMAN1, VAPB
  RHOD:GTP:RHOD Golgi membrane effectors = complex of RHOD:GTP, RHOD Golgi membrane effectors
PMID: 31871319, 23087206, 25746724

Reaction 6: RHOD:GTP translocates to the endosome membrane
Reaction: RHOD:GTP [plasma membrane] -> RHOD:GTP [endosome membrane]
RHOD localizes to both plasma membrane and endosome membranes (Murphy et al. 1996). The translocation mechanism is not known.
PMID: 8945468
Next: step 7

Reaction 7: RHOD binds effectors at the endosome membrane
Reaction: RHOD:GTP [endosome membrane] + RHOD endosome effectors [cytosol] -> RHOD:GTP:RHOD endosome effectors [endosome membrane]
Active GTP-bound RHOD binds the following effectors at the endosome membrane:
ANKFY1 (Nehru et al. 2013)
DIAPH2-3 (DIAPH2 isoform C) (Gasman et al. 2003)
The following candidate effectors that can localize to endosomal membranes were reported to bind active RHOD by Bagci et al. 2020:
EMD (Bagci et al. 2020)
LBR (Bagci et al. 2020)
LEMD3 (Bagci et al. 2020)
MOSPD2 (Bagci et al. 2020)
PGRMC2 (Bagci et al. 2020)
Where:
  RHOD endosome effectors = any of DIAPH2C, ANKFY1, EMD, LBR, LEMD3(2-911), MOSPD2, PGRMC2
  DIAPH2C = complex of 2 DIAPH2-3
  RHOD:GTP:RHOD endosome effectors = complex of RHOD:GTP, RHOD endosome effectors
PMID: 31871319, 12577064, 24102721

Reaction 8: RHOD GAPs stimulate RHOD GTPase activity
Reaction: RHOD:GTP [plasma membrane] + H2O [cytosol] -> Pi [cytosol] + RHOD:GDP [cytosol]
Catalysed by: RHOD GAPs [cytosol], GTPase activator activity
The following GTPase activating proteins (GAPs) were shown to bind RHOD and stimulate its GTPase activity, resulting in GTP to GDP hydrolysis and conversion of the active RHOD:GTP complex to the inactive RHOD:GDP complex (the study by Bagci et al. 2020 is cited as supporting evidence since it only examined binding of GAPs to active RHOD without testing for RHOD-directed GAP activity):
ARHGAP1 (Amin et al. 2016; supported by Bagci et al. 2020)
ARHGAP26 (Amin et al. 2016)
ARHGAP32 (Paul et al. 2017; supported by Bagci et al. 2020)
ARHGAP35 (Amin et al. 2016; supported by Bagci et al. 2020)
The following GAPs were shown to bind RHOD and stimulate its GTPase activity in some but not all studies or were shown by Bagci et al. 2020 to bind to active RHOD without testing for RHOD-directed GAP activity and are annotated as candidate RHOD GAPs:
ARHGAP5 (Bagci et al. 2020)
ARHGAP12 (Bagci et al. 2020)
ARHGAP17 (Amin et al. 2016: RHOD directed GAP activity; Bagci et al. 2020: no binding to active RHOD)
ARHGAP21 (Bagci et al. 2020)
ARHGAP39 (Bagci et al. 2020)
DEPDC1B (Bagci et al. 2020)
PIK3R1 (Bagci et al. 2020)
PIK3R2 (Bagci et al. 2020)
RACGAP1 (Amin et al. 2016: RHOD directed GAP activity; Bagci et al. 2020: no binding to active RHOD)
The following GAPs do not act on RHOD or were shown by Bagci et al. 2020 to not bind to active RHOD:
ABR (Amin et al. 2016; Bagci et al. 2020)
ARAP2 (Bagci et al. 2020)
ARAP3 (Bagci et al. 2020)
ARHGAP29 (Bagci et al. 2020)
ARHGAP31 (Bagci et al. 2020)
ARHGAP42 (Bagci et al. 2020)
BCR (Bagci et al. 2020)
DLC1 (Amin et al. 2016)
MYO9A (Bagci et al. 2020)
MYO9B (Bagci et al. 2020)
OPHN1 (Amin et al. 2016; Bagci et al. 2020)
SRGAP2 (Bagci et al. 2020)
STARD13 (Amin et al. 2016)
STARD8 (Amin et al. 2016)
SYDE1 (Bagci et al. 2020)
Where:
  RHOD GAPs = any of ARHGAP1, ARHGAP26, ARHGAP32, ARHGAP35, ARHGAP5, ARHGAP12, ARHGAP17, ARHGAP21, ARHGAP39, Depdc1B, PIK3R1, PIK3R2, RACGAP1
PMID: 31871319, 27852748, 27481945

Reaction 9: RHOD binds effectors at the plasma membrane
Reaction: RHOD plasma membrane effectors [cytosol] + RHOD:GTP [plasma membrane] -> RHOD:GTP:RHOD plasma membrane effectors [plasma membrane]
Active GTP bound RHOD binds to the following effectors at the plasma membrane:
DIAPH1 (Kyrkou et al. 2013)
PAK6 (Durkin et al. 2017)
PLXNA1 (Zanata et al. 2002)
PLXNB1 (Tong et al. 2007)
The following candidate RHOD effectors that can localize to plasma membrane and cytosol were reported in the high throughput screen by Bagci et al. 2020:
ACTN1 (Bagci et al. 2020)
ADD3 (Bagci et al. 2020)
AKAP12 (Bagci et al. 2020)
ARHGAP1 (Bagci et al. 2020)
ARHGAP39 (Bagci et al. 2020)
CAPZB (Bagci et al. 2020)
CAV1 (Bagci et al. 2020)
CPNE8 (Bagci et al. 2020)
DBN1 (Bagci et al. 2020)
DIAPH3 (Bagci et al. 2020)
EFHD2 (Bagci et al. 2020)
ESYT1 (Bagci et al. 2020)
LMNB1 (Bagci et al. 2020)
MCAM (Bagci et al. 2020)
RAB7A (Bagci et al. 2020)
SLC4A7 (Bagci et al. 2020)
STBD1 (Bagci et al. 2020)
STEAP3 (Bagci et al. 2020)
TMPO (Bagci et al. 2020)
TOR1AIP1 (Bagci et al. 2020)
VAMP3 (Bagci et al. 2020)
VANGL1 (Bagci et al. 2020)
The following putative effectors do not bind to active RHOD:
ACTB (Bagci et al. 2020)
BASP1 (Bagci et al. 2020)
FAM169A (Bagci et al. 2020)
MTMR1 (Bagci et al. 2020)
POTEE (Bagci et al. 2020)
SENP1 (Bagci et al. 2020)
SNAP23 (Bagci et al. 2020)
SOWAHC (Bagci et al. 2020)
Where:
  RHOD plasma membrane effectors = any of DIAPH1 dimer, PAK6, PLXNA1, PLXNB1, ACTN1, ADD3(2-706), AKAP12, ARHGAP1, ARHGAP39, CAPZB, CAV1, CPNE8, DBN1, DIAPH3 dimer, EFHD2, ESYT1, LMNB1, MCAM, RAB7A(1-207), SLC4A7, STBD1, STEAP3, TMPO, TOR1AIP1, VAMP3, VANGL1
  DIAPH1 dimer = complex of 2 DIAPH1
  DIAPH3 dimer = complex of 2 DIAPH3
  RHOD:GTP:RHOD plasma membrane effectors = complex of RHOD plasma membrane effectors, RHOD:GTP
PMID: 31871319, 11784792, 22665057, 17916560, 28486133

Members (53): ACTN1, ADD3, AKAP12, ANKFY1, ARHGAP1, ARHGAP12, ARHGAP17, ARHGAP21, ARHGAP26, ARHGAP32, ARHGAP35, ARHGAP39, ARHGAP5, CAPZB, CAV1, CPNE8, DBN1, DEPDC1B, DIAPH1, DIAPH2, DIAPH3, EFHD2, EMD, ESYT1, FILIP1, GOLGA8R, HINT2, LBR, LEMD3, LMAN1, LMNB1, MCAM, MOSPD2, PAK5, PAK6, PGRMC2, PIK3R1, PIK3R2, PLXNA1, PLXNB1, RAB7A, RACGAP1, RHOD, SLC4A7, STBD1, STEAP3, TMPO, TOR1AIP1, VAMP3, VANGL1, VAPB, VRK2, WHAMM

Pathway: RHOD GTPase cycle
Reactome R-HSA-9013405

Part of: RHO GTPase cycle

This pathway catalogues RHOD GTPase activator proteins (GAPs) and RHOD effectors. RHOD possesses GTPase activity and is therefore grouped with classical RHO GTPases but it is atypical in the sense that no known guanine nucleotide exchange factors (GEFs) and no GDP dissociation inhibitors (GDIs) (Blom et al. 2017) are involved in the regulation of RHOD activity. RHOD possesses an elevated intrinsic guanine nucleotide exchange activity and auto-activates (Jaiswal, Fansa et al. 2013). RHOD regulates cytoskeletal dynamics and intracellular transport of vesicles (Gad and Aspenstrom 2010; Aspenstrom et al. 2014), especially actin-dependent movement of endosomes (Gasman et al. 2003, reviewed in Randazzo 2003).
PMID: 28196728, 23096567, 12577064, 19818399, 12636908, 24622787